pitx2 (ZFIN:ZDB-GENE-990714-27)
Organism: Danio rerio
Type: Gene Ontology causal activity model

Annotated activities:
- pitx2 acts causally upstream of or within cornea development in camera-type eye [mutant phenotype: PMID 27297886]
- pitx2 acts causally upstream of or within prechordal plate formation [genetic interaction: PMID 10662647]
- pitx2 acts causally upstream of or within epithalamus development [mutant phenotype: PMID 24598158]
- pitx2 acts causally upstream of or within embryonic camera-type eye morphogenesis [mutant phenotype: PMID 22303467]
- pitx2 acts causally upstream of or within retinoic acid receptor signaling pathway [mutant phenotype: PMID 22125274]
- pitx2 acts causally upstream of or within embryonic cranial skeleton morphogenesis [mutant phenotype: PMID 22303467]
- pitx2 acts causally upstream of or within regulation of convergent extension involved in gastrulation [mutant phenotype: PMID 29952749]
- pitx2 acts causally upstream of or within determination of digestive tract left/right asymmetry [direct assay: PMID 10662647]
- pitx2 acts causally upstream of or within embryonic viscerocranium morphogenesis [mutant phenotype: PMID 22125274]
- pitx2 acts causally upstream of or within regulation of vascular permeability [genetic interaction: PMID 21282189]
- pitx2 acts causally upstream of or within determination of left/right asymmetry in diencephalon [mutant phenotype: PMID 24598158]
- pitx2 acts causally upstream of or within face morphogenesis [mutant phenotype: PMID 22125274]
- pitx2 acts causally upstream of or within odontogenesis [mutant phenotype: PMID 27297886]
- pitx2 acts causally upstream of or within camera-type eye development [mutant phenotype: PMID 27297886]
- pitx2 acts causally upstream of or within embryonic heart tube left/right pattern formation [direct assay: PMID 10662647]
- pitx2 acts causally upstream of or within iris morphogenesis [mutant phenotype: PMID 27297886]
- pitx2 acts causally upstream of or within closure of optic fissure [mutant phenotype: PMID 21555593]
- pitx2 acts causally upstream of or within mesendoderm development [direct assay: PMID 10662647]
- pitx2 acts causally upstream of or within habenula development [mutant phenotype: PMID 24598158]
- pitx2 acts causally upstream of or within camera-type eye morphogenesis [mutant phenotype: PMID 22125274]